Enzyme: formate kinase
EC 2.7.2.6
Class: Transferases > Transferring phosphorus-containing groups > Phosphotransferases with a carboxy group as acceptor
Systematic name: ATP:formate phosphotransferase

Reaction
  ATP + formate = ADP + formyl phosphate

Reactions in KEGG
  ATP + Formate <=> ADP + Formyl phosphate (R00518)

Substrates
  ATP; formate

Products
  ADP; formyl phosphate

Pathways
  Glyoxylate and dicarboxylate metabolism (map00630)
  Metabolic pathways (map01100)

History
  EC 2.7.2.6 created 1965

References
  SLY WS and STADTMAN ER. FORMATE METABOLISM. II. ENZYMATIC SYNTHESIS OF FORMYL PHOSPHATE AND FORMYL COENZYME A IN CLOSTRIDIUM CYLINDROSPORUM. J Biol Chem 238:2639-47 (1963) PMID:14063285
